Pathway figure: PIKKs and TCR-associated pathways
Paper: Mechanistic Insight into DNA Damage and Repair in Ischemic Stroke: Exploiting the Base Excision Repair Pathway as a Model of Neuroprotection. Peiying Li, et al. Antioxid Redox Signal. 2011 May 15;14(10):1905-1918. PMC3078503, F4
Candidate Homo sapiens genes, from OCR of the figure and alias matching: ATRIP, MDM2, ATM, ATR, E2F1, H2AX, BAX, BRCA1

Caption: PIKKs and TCR-associated pathways. The primary mechanism that has been identified for detection and downstream relaying of DNA damage involves the activation of PIKKs, primarily ATM, ATR, and DNA PKcs. DNA damage also results in significant alterations in DNA structure and inhibits RNA transcription, leading to the induction of TCR. Activation of ATM, ATR, and TCR may cause alterations of critical molecules, such as those involved in p53 nuclear export and cell cycle inhibition, potentially leading to apoptotic p53 signaling and/or aberrant entry in to the cell cycle. ATR and ATM may also activate apoptosis via p53-independent mechanisms. There is significant downstream crosstalk between all these signaling pathways, and whether the outcome is repair or cell death likely depends on both the extent and duration of the damage. ATM, ataxia-telangiectasia mutated; ATR, ataxia-telangiectasia and Rad-3-related; DNA PKcs, DNA protein kinase catalytic subunit; PIKKs, phosphatidylinositol 3-kinase-like kinases; TCR, transcription-coupled repair.
